dimethylglycine N-methyltransferase
EC 2.1.1.161
Class: Transferases > Transferring one-carbon groups > Methyltransferases
Systematic name: S-adenosyl-L-methionine:N,N-dimethylglycine N-methyltransferase (betaine-forming)
Also called: BsmB; DMT

Reaction:
* S-adenosyl-L-methionine + N,N-dimethylglycine = S-adenosyl-L-homocysteine + betaine

Reactions in KEGG:
* S-Adenosyl-L-methionine + N,N-Dimethylglycine <=> S-Adenosyl-L-homocysteine + Betaine (R07244)

Substrates:
* S-adenosyl-L-methionine; N,N-dimethylglycine

Products:
* S-adenosyl-L-homocysteine; betaine

Pathways:
* Glycine, serine and threonine metabolism (map00260)
* Metabolic pathways (map01100)

Comment:
* This enzyme, from the marine cyanobacterium Synechococcus sp. WH8102, differs from EC 2.1.1.157, sarcosine/dimethylglycine N-methyltransferase in that it cannot use sarcosine as an alternative substrate [1]. Betaine is a 'compatible solute' that enables cyanobacteria to cope with osmotic stress by maintaining a positive cellular turgor.

Orthologs:
* dimethylglycine N-methyltransferase (bsmB, K13042)

History:
* EC 2.1.1.161 created 2007

References:
* Lu WD et al. Identification of glycine betaine as compatible solute in Synechococcus sp. WH8102 and characterization of its N-methyltransferase genes involved in betaine synthesis. Arch Microbiol 186:495-506 (2006) PMID:17019606
